Organism: Homo sapiens

Steps, following the curated links (steps without a link are placed after those that make their inputs):

Step 1. serotonin + oxygen + H2O → 5-hydroxyindole acetaldehyde + ammonia + hydrogen peroxide + H+
Inputs: O2 + H2O + serotonin
Outputs: ammonia + hydrogen peroxide + H+ + 5-hydroxyindole acetaldehyde
Compartment: cytosol
Catalyst: MAO-B (MAOB) [mitochondrial envelope] | MAO-A (MAOA) [mitochondrial membrane part] with cofactor FAD | MAO-A (MAOA) [mitochondrial membrane part] (EC 1.4.3.4)
Where:
  5-hydroxyindole acetaldehyde = (5-hydroxyindol-3-yl)acetaldehyde
References, PMID: 11812236
Leads to: step 2, step 5, step 6

Step 2. 5-hydroxyindole acetaldehyde + NADH + H+ → 5-hydroxytryptophol + NAD+
Inputs: NADH + H+ + 5-hydroxyindole acetaldehyde
Outputs: NAD+ + 5-hydroxytryptophol
Compartment: cytosol
Catalyst: alcohol dehydrogenase (HS16362-MONOMER) | alcohol dehydrogenase 2 | Alcohol dehydrogenase 6 (ADH6) (EC 1.1.1.1)
Where:
  alcohol dehydrogenase 2 = complex of 2 alcohol dehydrogenase beta subunit (ADH1B)
References, PMID: 10336614
Leads to: step 3, step 4

Step 3. 5-hydroxytryptophol + phosphoadenosine-5'-phosphosulfate → adenosine 3',5'-bisphosphate + 5-hydroxytryptophol sulfate + H+
Inputs: phosphoadenosine-5'-phosphosulfate + 5-hydroxytryptophol
Outputs: adenosine 3',5'-bisphosphate + 5-hydroxytryptophol sulfate + H+
Compartment: cytosol
Catalyst: ST1A3 (SULT1A1) | ST1A2 (SULT1A2) (EC 2.8.2.1)

Step 4. 5-hydroxytryptophol + UDP-D-glucuronate → 5-hydroxytryptophol glucuronide + UDP
Inputs: UDP-D-glucuronate + 5-hydroxytryptophol
Outputs: 5-hydroxytryptophol glucuronide + UDP
Compartment: cytosol
Catalyst: UDPGT (UGT2B10) [membrane] | UDP-glucuronosyltransferase (fragment) (AAA80547) (EC 2.4.1.17)

Step 5. 5-hydroxyindole acetaldehyde + L-cysteine ↔ 5-hydroxyindole thiazolidine carboxylate + H2O
Inputs: cys + 5-hydroxyindole acetaldehyde
Outputs: 5-hydroxyindole thiazolidine carboxylate + H2O
Compartment: cytosol

Step 6. 5-hydroxyindole acetaldehyde + NAD+ + H2O → 5-hydroxyindole acetate + NADH + 2 H+
Inputs: H2O + NAD+ + 5-hydroxyindole acetaldehyde
Outputs: 5-hydroxyindole acetate + NADH + 2 H+
Compartment: cytosol
Catalyst: Fatty aldehyde dehydrogenase (ALDH3A2) [membrane] | ALDHI (EC 1.2.1.3)
Where:
  ALDHI = complex of 4 mitochondrial aldehyde dehydrogenase subunit (ALDH2)
References, PMID: 3526948

Step 7. serotonin + phosphoadenosine-5'-phosphosulfate → adenosine 3',5'-bisphosphate + serotonin O-sulfate + H+
Inputs: phosphoadenosine-5'-phosphosulfate + serotonin
Outputs: adenosine 3',5'-bisphosphate + H+ + serotonin O-sulfate
Compartment: cytosol
Catalyst: ST1A2 (SULT1A2) | M-PST | ST1A3 (SULT1A1) (EC 2.8.2.1)
It has been shown that purified, recombinant SULT1A1, SULT1A3 and SULT1C#2 isoforms had differential sulfating activities toward serotonin, dopamine, L-dopa and their hydroxylated derivatives (PMID 17908235).
Where:
  M-PST = complex of 2 sulfotransferase 1A3/1A4 monomer (SULT1A4)
References, PMID: 17908235

Genes (12): AAA80547, ADH1B, ADH6, ALDH2, ALDH3A2, HS16362-MONOMER, MAOA, MAOB, SULT1A1, SULT1A2, SULT1A4, UGT2B10

Name of the pathway: serotonin degradation
HumanCyc (Pathway Commons 12) PWY-6313

General Background The neurotransmitter and neuromodulator serotonin has important roles in the mammalian central nervous system including learning, memory and development. Imbalance of serotonin levels is associated with a variety of neurological disorders. Although the central nervous system has been the focus of serotonin research, only a small percentage of total body serotonin is produced and stored in serotonergic neurons of the central nervous system, where it is released into synapses. Approximately 95% of the serotonin in humans originates in the enteric nervous system, where it is produced and stored in enterochromaffin cells of the gastrointestinal tract. Upon release it is taken up by platelets and stored in dense granules (in (PMID 17877637) and (PMID 18651566)). serotonin in peripheral tissues has important roles in the regulation of many physiological processes. Additionally, a serotonergic system in mammalian skin for the biosyntheis and metabolism of serotonin, n-acetyl-serotonin and n-acetyl-5-methoxy-tryptamine has also been studied (PMID 12899690, 14678785). Reviewed in (PMID 18651566, 19264685) and (PMID 15677341). See pathway serotonin and melatonin biosynthesis. About This Pathway cplx-7885 is primarily responsible for the oxidative deamination of serotonin to 5-hydroxyindole_acetaldehyde although cplx-33 can function in its absence (in (PMID 16537538)). Circulating serotonin is mostly derived from peripheral tissues and is primarily metabolized in the liver to 5-hydroxyindole acetate, which is excreted in the urine. The minor metabolite cpd-11671 is more hydrophobic and is first sulfated, or glucuronidated before urinary excretion ( (PMID 7752817) and in (PMID 12231396)). Low levels of serotonin O-sulfate, produced by phenol (aryl) sulfotransferase (EC 2.8.2.1), have been identified in both the central and enteric nervous systems (PMID 17877637, 3459671) and isoforms SULT1A1, SULT1A3 and SULT1C#2 have been shown to sulfate serotonin (PMID 17908235). 5-hydroxyindole thiazolidine carboxylate is a condensation product of 5-hydroxyindole_acetaldehyde and cys that has been shown to form in the central and enteric nervous systems, but does not accumulate presumably due to the action of cplx66-81 (aldehyde dehydrogenase 2, EC 1.2.1.3) (PMID 16537538). In addition, 7-hydroxylated serotonin may be formed as a result of cellular oxidative stress and subsequently sulfated (PMID 17908235) (not shown).
References, PMID: 15677341, 17877637